FANCI (Homo sapiens): relations recorded in PhosphoSitePlus

FANCI has its phosphorylation controlled by ATM [PMID 17478428, 17525332, 22424773, 25159151, 25814448, 25843623 and 2 more]; ATR [PMID 11239453, 14988723, 15314022, 16943440, 17412408, 17478428 and 4 more].
FANCI has its state changed by ATR [PMID 11239453, 14988723, 15314022, 16943440, 17412408, 17478428 and 8 more].